Complex: Scn8a-Scn3b complex
Organism: Mus musculus
Source: CORUM 5.0

Subunits:
- Scn3b
- Scn8a